Organism: Mus musculus
Source: PhosphoSitePlus regulatory sites

Modified sites with a known effect (1):
- S191 phosphorylation: VSKSENMsPVLRDST | function: intracellular localization | process: cell cycle regulation; cell growth, inhibited; apoptosis, induced; cell growth, altered | PMID 12705854; 16061179; 17553783; 18657552; 35753028

Protein: Fadd (Fas associated via death domain)
Protein type: Adaptor/scaffold; Apoptosis
UniProt: Q61160
